Organism: Prochlorococcus marinus (strain MIT 9313)

Sub-pathway: L-threonine from L-aspartate
Step 4 of 5: Homoserine kinase, gene thrB (PMT_0426), UniProt Q7V8D0, EC 2.7.1.39
  L-homoserine + ATP = O-phospho-L-homoserine + ADP + H(+) [RHEA:13985]
  Location: Cytoplasm
  Evidence for the pathway: by sequence model

Pathway: L-threonine biosynthesis (amino-acid biosynthesis) in Prochlorococcus marinus (strain MIT 9313).
